class b2 adhesion adhesion adgrl
Organism: Homo sapiens
Source: GPCRdb, functional category of intercellular communication
Parent category: receptor

Members (4):
ADGRL1, ADGRL2, ADGRL3, ADGRL4